Regulon: Glycine regulon
Organism: Roseovarius sp. 217
Source: RegPrecise 3
Regulator type: RNA regulatory element
Size: 3 genes in 1 operons
Method: comparative genomics reconstruction; positions are relative to the first gene's start codon
Biological process: Glycine metabolism
Effector: Glycine
Regulator family: RF00504
Regulog: Glycine - Rhodobacterales

Regulated operons:
- gcvT-gcvH-gcvP. Element: AGATCGGATAGGGAG... at -268 (score 43.7); CACGGAACTCTGGAG... at -185 (score 41.7). Genes: gcvT (ROS217_16241): Aminomethyltransferase (glycine cleavage system T protein) (EC 2.1.2.10); gcvH (ROS217_16246): Glycine cleavage system H protein; gcvP (ROS217_16251): Glycine dehydrogenase [decarboxylating] (glycine cleavage system P protein) (EC 1.4.4.2).
